Pathway: Calvin cycle
Organism: Xanthobacter flavus

Class: Carbohydrate biosynthesis

Member: Fructose-bisphosphate aldolase, gene cbbA, UniProt Q56815, EC 4.1.2.13
  beta-D-fructose 1,6-bisphosphate = D-glyceraldehyde 3-phosphate + dihydroxyacetone phosphate [RHEA:14729] PMID:8550527
  Cofactors: Zn(2+)
  Regulation: Activity is stimulated by Fe(2+) in autotrophically grown cells.
  Function: Catalyzes the aldol condensation of dihydroxyacetone phosphate (DHAP or glycerone-phosphate) with glyceraldehyde 3-phosphate (G3P) to form fructose 1,6-bisphosphate (FBP) in gluconeogenesis and the reverse reaction in glycolysis.
Member: Phosphoribulokinase, gene cbbP, UniProt P23015, EC 2.7.1.19
  D-ribulose 5-phosphate + ATP = D-ribulose 1,5-bisphosphate + ADP + H(+) [RHEA:19365]
Member: Transketolase 2, gene cbbT, UniProt Q60103, EC 2.2.1.1
  D-sedoheptulose 7-phosphate + D-glyceraldehyde 3-phosphate = aldehydo-D-ribose 5-phosphate + D-xylulose 5-phosphate [RHEA:10508] PMID:8550527
  Cofactors: Mg(2+), Ca(2+), Mn(2+), Co(2+), thiamine diphosphate
  Regulation: Activity is increased sixfold following autotrophic growth on methanol compared with that of heterotrophically grown cells.
  Function: Catalyzes the transfer of a two-carbon ketol group from a ketose donor to an aldose acceptor, via a covalent intermediate with the cofactor thiamine pyrophosphate (PubMed:8550527). Thus, catalyzes the reversible transfer of a two-carbon ketol group from sedoheptulose-7-phosphate to glyceraldehyde-3-phosphate, producing xylulose-5-phosphate and ribose-5-phosphate (PubMed:8550527).
  Evidence for the pathway: curator inference
Member: Transketolase 1, gene tkt, UniProt P51010, EC 2.2.1.1
  D-sedoheptulose 7-phosphate + D-glyceraldehyde 3-phosphate = aldehydo-D-ribose 5-phosphate + D-xylulose 5-phosphate [RHEA:10508]
  Cofactors: Mg(2+), Ca(2+), Mn(2+), Co(2+), thiamine diphosphate
  Evidence for the pathway: curator inference
